Curated chemical-gene interactions, Comparative Toxicogenomics Database (part 51 of 72)
Organism: Homo sapiens

- [Air Pollutants results in increased abundance of the compound] which results in decreased expression of SCP2 mRNA (PMID 37586242)
- [Air Pollutants results in increased abundance of the compound] which results in decreased expression of SCRN1 mRNA (PMID 37586242)
- [Vehicle Emissions results in increased abundance of the compound] which results in increased expression of SCRN2 mRNA (PMID 36877189)
- [Air Pollutants results in increased abundance of the compound] which results in increased expression of SCT mRNA (PMID 37586242)
- [Air Pollutants results in increased abundance of the compound] which results in increased expression of SCUBE1 mRNA (PMID 37586242)
- [[Gasoline co-treated with 1-Butanol] results in increased abundance of [the compound co-treated with Polycyclic Aromatic Hydrocarbons]] which results in increased expression of SCYL1 mRNA (PMID 29432896)
- [Air Pollutants results in increased abundance of the compound] which results in decreased expression of SCYL2 mRNA (PMID 37586242)
- [Air Pollutants results in increased abundance of the compound] which results in decreased expression of SCYL3 mRNA (PMID 37586242)
- [Air Pollutants results in increased abundance of the compound] which results in decreased expression of SDAD1 mRNA (PMID 37586242)
- [Air Pollutants results in increased abundance of the compound analog] which results in decreased expression of SDC2 mRNA (PMID 38156290)
- [Air Pollutants results in increased abundance of the compound] which results in decreased expression of SDC2 mRNA (PMID 38156290)
- [Air Pollutants results in increased abundance of the compound analog] which results in decreased expression of SDC3 mRNA (PMID 38156290)
- [Air Pollutants results in increased abundance of the compound] which results in decreased expression of SDC3 mRNA (PMID 38156290)
- [Air Pollutants results in increased abundance of the compound] which results in increased expression of SDC3 mRNA (PMID 37586242)
- [Air Pollutants results in increased abundance of the compound analog] which results in increased expression of SDCBP2 mRNA (PMID 38156290)
- [Air Pollutants results in increased abundance of the compound] which results in increased expression of SDCBP2 mRNA (PMID 38156290)
- [[Gasoline co-treated with 1-Butanol] results in increased abundance of [the compound co-treated with Polycyclic Aromatic Hydrocarbons]] which results in increased expression of SDCBP2 mRNA (PMID 29432896)
- [[Gasoline co-treated with Ethanol] results in increased abundance of [the compound co-treated with Polycyclic Aromatic Hydrocarbons]] which affects the expression of SDCBP2 mRNA (PMID 29432896)
- [Gasoline results in increased abundance of [the compound co-treated with Polycyclic Aromatic Hydrocarbons]] which results in increased expression of SDCBP2 mRNA (PMID 29432896)
- [Air Pollutants results in increased abundance of the compound] which results in increased expression of SDE2 mRNA (PMID 38156290)
- [Air Pollutants results in increased abundance of the compound] which results in decreased expression of SDF2 mRNA (PMID 37586242)
- [Air Pollutants results in increased abundance of the compound] which results in decreased expression of SDHAF1 mRNA (PMID 38200189)
- [[Gasoline co-treated with isobutyl alcohol] results in increased abundance of [the compound co-treated with Polycyclic Aromatic Hydrocarbons]] which results in decreased expression of SDHAF2 mRNA (PMID 29432896)
- [Air Pollutants results in increased abundance of the compound] which results in decreased expression of SDHAF3 mRNA (PMID 37586242)
- [[Gasoline co-treated with 1-Butanol] results in increased abundance of [the compound co-treated with Polycyclic Aromatic Hydrocarbons]] which results in decreased expression of SDHAF3 mRNA (PMID 29432896)
- [Air Pollutants results in increased abundance of the compound] which results in decreased expression of SDHAF4 mRNA (PMID 37586242)
- [Air Pollutants results in increased abundance of the compound] which results in increased expression of SDHAF4 mRNA (PMID 38156290)
- [[Gasoline co-treated with 1-Butanol] results in increased abundance of [the compound co-treated with Polycyclic Aromatic Hydrocarbons]] which results in decreased expression of SDHAP1 mRNA (PMID 29432896)
- [[Gasoline co-treated with isobutyl alcohol] results in increased abundance of [the compound co-treated with Polycyclic Aromatic Hydrocarbons]] which results in decreased expression of SDHAP2 mRNA (PMID 29432896)
- [[Gasoline co-treated with isobutyl alcohol] results in increased abundance of [the compound co-treated with Polycyclic Aromatic Hydrocarbons]] which results in decreased expression of SDHB mRNA (PMID 29432896)
- [Vehicle Emissions results in increased abundance of the compound] which results in increased expression of SDHB protein (PMID 37832483)
- [Air Pollutants results in increased abundance of the compound] which results in decreased expression of SDHD mRNA (PMID 37586242)
- [[Gasoline co-treated with 1-Butanol] results in increased abundance of [the compound co-treated with Polycyclic Aromatic Hydrocarbons]] which results in decreased expression of SDHDP2 mRNA (PMID 29432896)
- [Gasoline results in increased abundance of [the compound co-treated with Polycyclic Aromatic Hydrocarbons]] which results in decreased expression of SDHDP2 mRNA (PMID 29432896)
- [Air Pollutants results in increased abundance of the compound analog] which results in increased expression of SDR42E1 mRNA (PMID 38156290)
- [Air Pollutants results in increased abundance of the compound] which results in increased expression of SDR42E1 mRNA (PMID 38156290)
- [Air Pollutants results in increased abundance of the compound analog] which results in increased expression of SDSL mRNA (PMID 38156290)
- [Air Pollutants results in increased abundance of the compound] which results in increased expression of SDSL mRNA (PMID 38156290)
- [Air Pollutants results in increased abundance of the compound] which results in decreased expression of SEC11A mRNA (PMID 37586242)
- [Air Pollutants results in increased abundance of the compound] which results in increased expression of SEC11C mRNA (PMID 38156290)
- [Air Pollutants results in increased abundance of the compound] which results in decreased expression of SEC13 mRNA (PMID 37586242)
- [[Gasoline co-treated with isobutyl alcohol] results in increased abundance of [the compound co-treated with Polycyclic Aromatic Hydrocarbons]] which results in decreased expression of SEC13 mRNA (PMID 29432896)
- [Vehicle Emissions results in increased abundance of the compound] which results in increased expression of SEC16A mRNA (PMID 36877189)
- [Air Pollutants results in increased abundance of the compound] which results in decreased expression of SEC22A mRNA (PMID 37586242)
- [Air Pollutants results in increased abundance of the compound] which results in decreased expression of SEC22B mRNA (PMID 37586242)
- [Air Pollutants results in increased abundance of the compound] which results in decreased expression of SEC22C mRNA (PMID 37586242)
- [Vehicle Emissions results in increased abundance of the compound] which affects the expression of SEC22C mRNA (PMID 36877189)
- [Air Pollutants results in increased abundance of the compound] which results in decreased expression of SEC23A mRNA (PMID 37586242)
- [Air Pollutants results in increased abundance of the compound] which results in decreased expression of SEC23B mRNA (PMID 37586242)
- [Air Pollutants results in increased abundance of the compound] which results in increased expression of SEC23B mRNA (PMID 38156290)
- [Vehicle Emissions results in increased abundance of the compound] which results in increased expression of SEC23B mRNA (PMID 36877189)
- [Air Pollutants results in increased abundance of the compound] which results in decreased expression of SEC24A mRNA (PMID 37586242)
- [Air Pollutants results in increased abundance of the compound] which results in decreased expression of SEC24B mRNA (PMID 37586242)
- [Air Pollutants results in increased abundance of the compound analog] which results in increased expression of SEC24D mRNA (PMID 38156290)
- [Air Pollutants results in increased abundance of the compound] which results in decreased expression of SEC24D mRNA (PMID 37586242)
- [Air Pollutants results in increased abundance of the compound] which results in increased expression of SEC24D mRNA (PMID 38156290)
- [Vehicle Emissions results in increased abundance of the compound] which results in increased expression of SEC31A mRNA (PMID 36877189)
- [Air Pollutants results in increased abundance of the compound] which results in increased expression of SEC61A1 mRNA (PMID 38156290)
- [Air Pollutants results in increased abundance of the compound] which results in decreased expression of SEC61G mRNA (PMID 37586242)
- [[Gasoline co-treated with Ethanol] results in increased abundance of [the compound co-treated with Polycyclic Aromatic Hydrocarbons]] which results in decreased expression of SEC61G mRNA (PMID 29432896)
- [[Gasoline co-treated with isobutyl alcohol] results in increased abundance of [the compound co-treated with Polycyclic Aromatic Hydrocarbons]] which results in decreased expression of SEC61G mRNA (PMID 29432896)
- [Air Pollutants results in increased abundance of the compound analog] which results in decreased expression of SECTM1 mRNA (PMID 38156290)
- [Air Pollutants results in increased abundance of the compound] which results in decreased expression of SECTM1 mRNA (PMID 38156290)
- [Air Pollutants results in increased abundance of the compound] which results in decreased expression of SEH1L mRNA (PMID 37586242)
- [Air Pollutants results in increased abundance of the compound analog] which results in increased expression of SEL1L3 mRNA (PMID 38156290)
- [Air Pollutants results in increased abundance of the compound] which results in increased expression of SEL1L3 mRNA (PMID 38156290)
- Curcumin inhibits the reaction [the compound results in increased expression of SELE protein] (PMID 29244817)
- Polymyxin B promotes the reaction [the compound results in increased expression of SELE mRNA] (PMID 21652769)
- [Vehicle Emissions results in increased abundance of the compound] which results in increased expression of SELE mRNA (PMID 28013216)
- [Air Pollutants results in increased abundance of the compound analog] which results in decreased expression of SELENBP1 mRNA (PMID 38156290)
- [Air Pollutants results in increased abundance of the compound] which results in decreased expression of SELENBP1 mRNA (PMID 38156290)
- [Air Pollutants results in increased abundance of the compound] which results in increased expression of SELENBP1 mRNA (PMID 37586242)
- [Air Pollutants results in increased abundance of the compound] which results in decreased expression of SELENOF mRNA (PMID 37586242)
- [Air Pollutants results in increased abundance of the compound] which results in decreased expression of SELENOK mRNA (PMID 37586242)
- [Air Pollutants results in increased abundance of the compound] which results in decreased expression of SELENOM mRNA (PMID 37586242)
- [Air Pollutants results in increased abundance of the compound analog] which results in decreased expression of SELENOO mRNA (PMID 38156290)
- [Air Pollutants results in increased abundance of the compound analog] which results in decreased expression of SELENOP mRNA (PMID 38156290)
- [Air Pollutants results in increased abundance of the compound] which results in decreased expression of SELENOP mRNA (PMID 37586242, 38156290)
- [Vehicle Emissions results in increased abundance of the compound] which results in decreased expression of SELENOP mRNA (PMID 38156290)
- [Air Pollutants results in increased abundance of the compound] which results in decreased expression of SELENOS mRNA (PMID 37586242)
- [Air Pollutants results in increased abundance of the compound] which results in increased expression of SELENOS mRNA (PMID 38156290)
- Curcumin inhibits the reaction [the compound results in increased expression of SELP protein] (PMID 29244817)
- setanaxib inhibits the reaction [the compound results in increased expression of SELP protein] (PMID 34708887)
- [[Gasoline co-treated with isobutyl alcohol] results in increased abundance of [the compound co-treated with Polycyclic Aromatic Hydrocarbons]] which results in decreased expression of SELS mRNA (PMID 29432896)
- oxidized-L-alpha-1-palmitoyl-2-arachidonoyl-sn-glycero-3-phosphorylcholine promotes the reaction [the compound affects the expression of SELS mRNA] (PMID 17655762)
- the compound promotes the reaction [oxidized-L-alpha-1-palmitoyl-2-arachidonoyl-sn-glycero-3-phosphorylcholine affects the expression of SELS mRNA] (PMID 17655762)
- [[Gasoline co-treated with isobutyl alcohol] results in increased abundance of [the compound co-treated with Polycyclic Aromatic Hydrocarbons]] which results in decreased expression of SEM1 mRNA (PMID 29432896)
- [Air Pollutants results in increased abundance of the compound analog] which results in decreased expression of SEMA3B mRNA (PMID 38156290)
- [Air Pollutants results in increased abundance of the compound] which results in decreased expression of SEMA3B mRNA (PMID 38156290)
- [Vehicle Emissions results in increased abundance of the compound] which results in decreased expression of SEMA3B mRNA (PMID 36877189, 38156290)
- [Air Pollutants results in increased abundance of the compound analog] which results in decreased expression of SEMA3C mRNA (PMID 38156290)
- [Air Pollutants results in increased abundance of the compound] which results in decreased expression of SEMA3C mRNA (PMID 37586242, 38156290)
- [Air Pollutants results in increased abundance of the compound analog] which results in decreased expression of SEMA3E mRNA (PMID 38156290)
- [Air Pollutants results in increased abundance of the compound] which results in decreased expression of SEMA3E mRNA (PMID 38156290)
- [Gasoline results in increased abundance of [the compound co-treated with Polycyclic Aromatic Hydrocarbons]] which results in increased expression of SEMA3E mRNA (PMID 29432896)
- [Air Pollutants results in increased abundance of the compound analog] which results in decreased expression of SEMA3F mRNA (PMID 38156290)
- [Air Pollutants results in increased abundance of the compound] which results in decreased expression of SEMA3F mRNA (PMID 38156290)
- [Air Pollutants results in increased abundance of the compound] which results in increased expression of SEMA3G mRNA (PMID 37586242)
- [Vehicle Emissions results in increased abundance of the compound] which affects the expression of SEMA4A mRNA (PMID 36877189)
- [Air Pollutants results in increased abundance of the compound] which results in decreased expression of SEMA4B mRNA (PMID 38156290)
- [Air Pollutants results in increased abundance of the compound] which results in increased expression of SEMA4B mRNA (PMID 37586242)
- [[Gasoline co-treated with 1-Butanol] results in increased abundance of [the compound co-treated with Polycyclic Aromatic Hydrocarbons]] which results in increased expression of SEMA4B mRNA (PMID 29432896)
- [Air Pollutants results in increased abundance of the compound] which results in decreased expression of SEMA4G mRNA (PMID 38156290)
- [Air Pollutants results in increased abundance of the compound analog] which results in decreased expression of SEMA6B mRNA (PMID 38156290)
- [Air Pollutants results in increased abundance of the compound] which results in decreased expression of SEMA6B mRNA (PMID 38156290)
- [Air Pollutants results in increased abundance of the compound] which results in increased expression of SEMA6C mRNA (PMID 37586242)
- [Air Pollutants results in increased abundance of the compound] which results in decreased expression of SEMA6D mRNA (PMID 26382838)
- 2-methyl-2H-pyrazole-3-carboxylic acid (2-methyl-4-o-tolylazophenyl)amide inhibits the reaction [the compound results in decreased expression of SENP1 mRNA] (PMID 28655636)
- [Vehicle Emissions results in increased abundance of the compound] which results in increased expression of SENP6 mRNA (PMID 36877189)
- [Air Pollutants results in increased abundance of the compound] which results in increased expression of SEPHS2 mRNA (PMID 38156290)
- [[Gasoline co-treated with 1-Butanol] results in increased abundance of [the compound co-treated with Polycyclic Aromatic Hydrocarbons]] which results in increased expression of SEPN1 mRNA (PMID 29432896)
- [[Gasoline co-treated with isobutyl alcohol] results in increased abundance of [the compound co-treated with Polycyclic Aromatic Hydrocarbons]] which results in increased expression of SEPN1 mRNA (PMID 29432896)
- [Gasoline results in increased abundance of [the compound co-treated with Polycyclic Aromatic Hydrocarbons]] which results in increased expression of SEPN1 mRNA (PMID 29432896)
- [Air Pollutants results in increased abundance of the compound] which results in increased expression of SEPSECS mRNA (PMID 38156290)
- [Air Pollutants results in increased abundance of the compound analog] which results in decreased expression of SEPTIN1 mRNA (PMID 38156290)
- [Air Pollutants results in increased abundance of the compound] which results in decreased expression of SEPTIN1 mRNA (PMID 38156290)
- [Air Pollutants results in increased abundance of the compound] which results in increased expression of SEPTIN1 mRNA (PMID 37586242)
- [Air Pollutants results in increased abundance of the compound] which results in decreased expression of SEPTIN10 mRNA (PMID 37586242)
- [Air Pollutants results in increased abundance of the compound] which results in decreased expression of SEPTIN11 mRNA (PMID 37586242)
- [Air Pollutants results in increased abundance of the compound] which results in decreased expression of SEPTIN4 mRNA (PMID 38156290)
- 2-methyl-2H-pyrazole-3-carboxylic acid (2-methyl-4-o-tolylazophenyl)amide inhibits the reaction [the compound results in increased expression of SEPTIN5 mRNA] (PMID 28655636)
- [Vehicle Emissions results in increased abundance of the compound] which results in decreased expression of SEPTIN5 mRNA (PMID 36877189)
- [Air Pollutants results in increased abundance of the compound] which results in decreased expression of SEPTIN6 mRNA (PMID 38156290)
- [Air Pollutants results in increased abundance of the compound] which results in decreased expression of SERAC1 mRNA (PMID 37586242)
- [Air Pollutants results in increased abundance of the compound] which results in decreased expression of SERBP1 mRNA (PMID 37586242)
- [Vehicle Emissions results in increased abundance of the compound] which results in increased expression of SERGEF mRNA (PMID 36877189)
- [Air Pollutants results in increased abundance of the compound] which results in decreased expression of SERINC1 mRNA (PMID 37586242)
- [Air Pollutants results in increased abundance of the compound analog] which results in decreased expression of SERINC2 mRNA (PMID 38156290)
- [[Gasoline co-treated with 1-Butanol] results in increased abundance of [the compound co-treated with Polycyclic Aromatic Hydrocarbons]] which results in increased expression of SERINC2 mRNA (PMID 29432896)
- [[Gasoline co-treated with Ethanol] results in increased abundance of [the compound co-treated with Polycyclic Aromatic Hydrocarbons]] which results in increased expression of SERINC2 mRNA (PMID 29432896)
- [Air Pollutants results in increased abundance of the compound] which results in decreased expression of SERINC3 mRNA (PMID 37586242)
- [Air Pollutants results in increased abundance of the compound] which results in decreased expression of SERINC5 mRNA (PMID 37586242)
- [Air Pollutants results in increased abundance of the compound] which results in increased expression of SERINC5 mRNA (PMID 38156290)
- [Air Pollutants results in increased abundance of the compound] which results in decreased expression of SERP1 mRNA (PMID 37586242)
- [Air Pollutants results in increased abundance of the compound] which results in increased expression of SERP1 mRNA (PMID 38156290)
- [Air Pollutants results in increased abundance of the compound] which results in increased expression of SERPINA10 mRNA (PMID 37586242)
- [[Gasoline co-treated with 1-Butanol] results in increased abundance of [the compound co-treated with Polycyclic Aromatic Hydrocarbons]] which results in increased expression of SERPINA3 mRNA (PMID 29432896)
- [[Gasoline co-treated with Ethanol] results in increased abundance of [the compound co-treated with Polycyclic Aromatic Hydrocarbons]] which results in increased expression of SERPINA3 mRNA (PMID 29432896)
- [Gasoline results in increased abundance of [the compound co-treated with Polycyclic Aromatic Hydrocarbons]] which results in increased expression of SERPINA3 mRNA (PMID 29432896)
- [Air Pollutants results in increased abundance of the compound] which results in decreased expression of SERPINA5 mRNA (PMID 38156290)
- [[Gasoline co-treated with 1-Butanol] results in increased abundance of [the compound co-treated with Polycyclic Aromatic Hydrocarbons]] which results in increased expression of SERPINB1 mRNA (PMID 29432896)
- [[Gasoline co-treated with isobutyl alcohol] results in increased abundance of [the compound co-treated with Polycyclic Aromatic Hydrocarbons]] which results in increased expression of SERPINB1 mRNA (PMID 29432896)
- [Air Pollutants results in increased abundance of the compound analog] which results in decreased expression of SERPINB13 mRNA (PMID 38156290)
- [Air Pollutants results in increased abundance of the compound] which results in decreased expression of SERPINB13 mRNA (PMID 38156290)
- [Air Pollutants results in increased abundance of the compound analog] which results in increased expression of SERPINB2 mRNA (PMID 38156290)
- [Air Pollutants results in increased abundance of the compound] which results in increased expression of SERPINB2 mRNA (PMID 26382838, 36685853, 38156290)
- [[Gasoline co-treated with 1-Butanol] results in increased abundance of [the compound co-treated with Polycyclic Aromatic Hydrocarbons]] which results in increased expression of SERPINB2 mRNA (PMID 29432896)
- [[Gasoline co-treated with Ethanol] results in increased abundance of [the compound co-treated with Polycyclic Aromatic Hydrocarbons]] which results in increased expression of SERPINB2 mRNA (PMID 29432896)
- [[Gasoline co-treated with isobutyl alcohol] results in increased abundance of [the compound co-treated with Polycyclic Aromatic Hydrocarbons]] which results in increased expression of SERPINB2 mRNA (PMID 29432896)
- [Gasoline results in increased abundance of [the compound co-treated with Polycyclic Aromatic Hydrocarbons]] which results in increased expression of SERPINB2 mRNA (PMID 29432896)
- [the compound co-treated with Methylene Chloride] results in increased expression of SERPINB2 mRNA (PMID 30503853)
- [the compound co-treated with n-hexane] results in increased expression of SERPINB2 mRNA (PMID 30503853)
- [Vehicle Emissions results in increased abundance of the compound] which results in decreased expression of SERPINB2 mRNA (PMID 36877189)
- [Vehicle Emissions results in increased abundance of the compound] which results in increased expression of SERPINB2 mRNA (PMID 29751765, 38156290)
- [Air Pollutants results in increased abundance of the compound analog] which results in increased expression of SERPINB3 mRNA (PMID 38156290)
- [[Gasoline co-treated with Ethanol] results in increased abundance of [the compound co-treated with Polycyclic Aromatic Hydrocarbons]] which results in increased expression of SERPINB3 mRNA (PMID 29432896)
- [[Gasoline co-treated with 1-Butanol] results in increased abundance of [the compound co-treated with Polycyclic Aromatic Hydrocarbons]] which results in increased expression of SERPINB5 mRNA (PMID 29432896)
- [Gasoline results in increased abundance of [the compound co-treated with Polycyclic Aromatic Hydrocarbons]] which results in increased expression of SERPINB5 mRNA (PMID 29432896)
- [Air Pollutants results in increased abundance of the compound] which results in decreased expression of SERPINB7 mRNA (PMID 37586242)
- [Air Pollutants results in increased abundance of the compound analog] which results in increased expression of SERPINB8 mRNA (PMID 38156290)
- [Air Pollutants results in increased abundance of the compound] which results in increased expression of SERPINB8 mRNA (PMID 38156290)
- [Vehicle Emissions results in increased abundance of the compound] which results in decreased expression of SERPINB8 mRNA (PMID 36877189)
- [Air Pollutants results in increased abundance of the compound analog] which results in increased expression of SERPINE1 mRNA (PMID 38156290)
- [Air Pollutants results in increased abundance of the compound] which results in increased expression of SERPINE1 mRNA (PMID 38156290)
- [[Gasoline co-treated with 1-Butanol] results in increased abundance of [the compound co-treated with Polycyclic Aromatic Hydrocarbons]] which results in increased expression of SERPINE1 mRNA (PMID 29432896)
- [[Gasoline co-treated with isobutyl alcohol] results in increased abundance of [the compound co-treated with Polycyclic Aromatic Hydrocarbons]] which results in increased expression of SERPINE1 mRNA (PMID 29432896)
- [Vehicle Emissions results in increased abundance of the compound] which results in increased expression of SERPINE1 mRNA (PMID 38156290)
- [Air Pollutants results in increased abundance of the compound analog] which results in increased expression of SERPINE2 mRNA (PMID 38156290)
- [Air Pollutants results in increased abundance of the compound] which results in increased expression of SERPINE2 mRNA (PMID 38156290)
- [[Gasoline co-treated with 1-Butanol] results in increased abundance of [the compound co-treated with Polycyclic Aromatic Hydrocarbons]] which results in increased expression of SERPINE2 mRNA (PMID 29432896)
- [Vehicle Emissions results in increased abundance of the compound] which results in decreased expression of SERPINE2 mRNA (PMID 36877189)
- [Air Pollutants results in increased abundance of the compound analog] which results in decreased expression of SERPINF1 mRNA (PMID 38156290)
- [Air Pollutants results in increased abundance of the compound] which results in decreased expression of SERPINF1 mRNA (PMID 38156290)
- [Air Pollutants results in increased abundance of the compound] which results in increased expression of SERPINF1 mRNA (PMID 37586242)
- [Air Pollutants results in increased abundance of the compound analog] which results in decreased expression of SERPINF2 mRNA (PMID 38156290)
- [Air Pollutants results in increased abundance of the compound] which results in decreased expression of SERPINF2 mRNA (PMID 38156290)
- [Air Pollutants results in increased abundance of the compound] which results in decreased expression of SERPINI1 mRNA (PMID 37586242)
- [Air Pollutants results in increased abundance of the compound] which results in decreased expression of SERTAD1 mRNA (PMID 37586242)
- [Air Pollutants results in increased abundance of the compound] which results in increased expression of SERTAD1 mRNA (PMID 38156290)
- [Air Pollutants results in increased abundance of the compound] which results in decreased expression of SERTAD2 mRNA (PMID 37586242)
- [Air Pollutants results in increased abundance of the compound] which results in decreased expression of SERTAD4 mRNA (PMID 38156290)
- [Air Pollutants results in increased abundance of the compound] which results in decreased expression of SESN1 mRNA (PMID 37586242)
- [Vehicle Emissions results in increased abundance of the compound] which results in increased expression of SESN1 mRNA (PMID 36877189)
- [Air Pollutants results in increased abundance of the compound analog] which results in increased expression of SESN2 mRNA (PMID 38156290)
- [Air Pollutants results in increased abundance of the compound] which results in increased expression of SESN2 mRNA (PMID 38156290)
- [Air Pollutants results in increased abundance of the compound analog] which results in decreased expression of SESN3 mRNA (PMID 38156290)
- [Air Pollutants results in increased abundance of the compound] which results in decreased expression of SESN3 mRNA (PMID 38156290)
- [Air Pollutants results in increased abundance of the compound] which results in increased expression of SESN3 mRNA (PMID 37586242)
- [Vehicle Emissions results in increased abundance of the compound] which results in increased expression of SETBP1 mRNA (PMID 36877189)
- [Air Pollutants results in increased abundance of the compound] which results in decreased expression of SETD1B mRNA (PMID 37586242)
- [Vehicle Emissions results in increased abundance of the compound] which results in increased expression of SETD5 mRNA (PMID 36877189)
- 2-methyl-2H-pyrazole-3-carboxylic acid (2-methyl-4-o-tolylazophenyl)amide inhibits the reaction [the compound results in increased expression of SETD7 mRNA] (PMID 28655636)
- [Air Pollutants results in increased abundance of the compound] which results in decreased expression of SETD7 mRNA (PMID 37586242)
- [Vehicle Emissions results in increased abundance of the compound] which results in increased expression of SETDB1 mRNA (PMID 36877189)
- [Air Pollutants results in increased abundance of the compound] which results in increased expression of SF1 mRNA (PMID 37586242)
- [Air Pollutants results in increased abundance of the compound] which results in increased expression of SFMBT1 mRNA (PMID 38156290)
- [[Gasoline co-treated with 1-Butanol] results in increased abundance of [the compound co-treated with Polycyclic Aromatic Hydrocarbons]] which results in increased expression of SFN mRNA (PMID 29432896)
- [[Gasoline co-treated with Ethanol] results in increased abundance of [the compound co-treated with Polycyclic Aromatic Hydrocarbons]] which results in increased expression of SFN mRNA (PMID 29432896)

Compound: Particulate Matter (MeSH D052638)
